Transcription factor: PBX4 (PBX homeobox 4)
Species: Homo sapiens
Database: OmniPath curated transcription factor targets

Targets, with the resources that list them (1):
- FGF8 (fibroblast growth factor 8): CollecTRI, SIGNOR; PMID 10026229
